GMP biosynthesis in Lachnospira eligens (strain ATCC 27750 / DSM 3376 / VPI C15-48 / C15-B4) (Eubacterium eligens)

Class: Purine metabolism

Sub-pathway: GMP from XMP (L-Gln route)
Step 1 of 1: GMP synthase [glutamine-hydrolyzing], gene guaA (EUBELI_01806), UniProt C4Z3X1, EC 6.3.5.2
  XMP + L-glutamine + ATP + H2O = GMP + L-glutamate + AMP + diphosphate + 2 H(+) [RHEA:11680]
  Evidence for the pathway: by sequence model
